Elavl1: innate immunity interactions
Curated in InnateDB. Organism: Mus musculus.

CD40LG interacts with Elavl1 (physical association; CD40LG dna). electrophoretic mobility supershift assay, T cell, PMID 12686504
Complex of 3 interactors (physical association). coimmunoprecipitation, epithelial cell, teratocarcinoma cell line, PMID 18273060
Elavl1 interacts with Ctnnb1 (physical association). coimmunoprecipitation, pituitary gland cell line, PMID 17177604
Elavl1 interacts with Il4 (physical association; Il4 rna). coimmunoprecipitation, T cell, T-cell lymphoma cell, PMID 16982877
Elavl1 interacts with Il6 (physical association; Il6 dna). coimmunoprecipitation, macrophage, ascites, PMID 19447225
Elavl1 interacts with Myod1 (physical association; Myod1 rna). coimmunoprecipitation, skeletal muscle myoblast, myoblast cell line, PMID 17237228
Elavl1 interacts with Nos2 (transcriptional regulation; Nos2 dna). coimmunoprecipitation, skeletal muscle myoblast, myoblast cell line, PMID 16024790; electrophoretic mobility supershift assay, skeletal muscle myoblast, myoblast cell line, PMID 16024790
Elavl1 interacts with Ptgs2 (transcriptional regulation; Ptgs2 rna). coimmunoprecipitation, skeletal muscle myoblast, myoblast cell line, PMID 16024790
Elavl1 interacts with Rnasel (physical association; Rnasel rna). coimmunoprecipitation, skeletal muscle myoblast, myoblast cell line, PMID 17237228
Elavl1 interacts with Sphk1 (physical association; Sphk1 rna). coimmunoprecipitation, fibroblast, embryonic fibroblast cell line, PMID 18574469
Elavl1 interacts with Tnf (physical association; Tnf dna). coimmunoprecipitation, macrophage, ascites, PMID 19447225
Elavl1 interacts with Trp53 (transcriptional regulation; Trp53 rna). coimmunoprecipitation, keratinocyte, keratinocyte cell line, PMID 18680106
Grb7 interacts with Elavl1 (physical association). pull down, PMID 18273060; anti bait coimmunoprecipitation, PMID 18273060; anti tag coimmunoprecipitation, PMID 18273060; coimmunoprecipitation, epithelial cell, teratocarcinoma cell line, PMID 18273060
Tia1 interacts with Elavl1 (physical association). coimmunoprecipitation, epithelial cell, teratocarcinoma cell line, PMID 18273060; anti bait coimmunoprecipitation, PMID 18273060